CD44 antigen (gene CD44, UniProt P16070, HMDBP01716, locus 11p13); also called CD44 antigen, CDw44, ECMR-III, Epican, Extracellular matrix receptor III, GP90 lymphocyte homing/adhesion receptor, HUTCH-I, Heparan sulfate proteoglycan, Hermes antigen, Hyaluronate receptor, PGP-1, PGP-I, Phagocytic glycoprotein 1, Phagocytic glycoprotein I

Organism: Homo sapiens
Type: enzyme
Location: Membrane; Single-pass type I membrane protein
General function: Involved in binding
Specific function: Receptor for hyaluronic acid (HA). Mediates cell-cell and cell-matrix interactions through its affinity for HA, and possibly also through its affinity for other ligands such as osteopontin, collagens, and matrix metalloproteinases (MMPs). Adhesion with HA plays an important role in cell migration, tumor growth and progression. Also involved in lymphocyte activation, recirculation and homing, and in hematopoiesis. Altered expression or dysfunction causes numerous pathogenic phenotypes. Great protein heterogeneity due to numerous alternative splicing and post-translational modification events
Domains: Xlink (PF00193)

Associated metabolites:
Hyaluronic acid

Gene Ontology:
Component: cell part; membrane
Function: binding; pattern binding; polysaccharide binding; glycosaminoglycan binding; hyaluronic acid binding
Process: cellular process; cell adhesion

References:
PMID 19159218, PMID 15489334, PMID 18669648, PMID 18691976, PMID 17081983, PMID 17974005, PMID 16554811, PMID 16335952, PMID 19367720, PMID 2466575, PMID 1840487, PMID 1991450, PMID 2056274, PMID 1281868, PMID 1465456, PMID 7508842, PMID 8352881, PMID 1922057, PMID 2466576, PMID 7527301, PMID 7508992, PMID 2007624, PMID 8148709, PMID 1717145, PMID 12511867, PMID 9580567, PMID 12032545, PMID 12883358, PMID 14992719, PMID 17085435, PMID 8636151